Pathway figure: Candida albicans Pathogenicity and Epithelial Immunity
Paper: Candida albicans Pathogenicity and Epithelial Immunity. Julian R. Naglik, et al. PLoS Pathog. 2014 Aug;10(8):e1004257. PMC4133391, F1

Caption: Oral epithelial cell discrimination of C. albicans yeast from hyphae is enabled via differential MAPK signalling. Recognition of yeast triggers activation of PI3K (green) and NF-κB (blue) as well as weak, transient activation of all three MAPK pathways (red). This MAPK activation leads to a transient activation of the c-Jun transcription factor via JNK/ERK1/2 signalling, with as-yet-unknown transcriptional effects. Activation of the PI3K pathway leads to activation of the epithelial damage protection and/or prevention response. Exposure of epithelial cells to C. albicans hyphae leads to the strong activation of MAPK signalling, resulting in the activation of the c-Fos transcription factor via the p38 pathway. At this point, regulation of MAPK signalling is initiated by the induction and stabilisation of the MAPK phosphatase, MKP1 (via the ERK1/2 pathway), which acts to regulate p38 and JNK signalling. Activation of c-Fos in the presence of NF-κB and PI3K signalling leads to the production of cytokines and inflammatory mediators, thereby activating immune responses to C. albicans.
